Pathway figure: Antibodies that target leukemic stem cells (LSCs) and blasts directly
Paper: Therapeutic Antibodies for Myeloid Neoplasms—Current Developments and Future Directions. Christian M. Schürch. Front Oncol. 2018;8:152. PMC5968093, F1
Possible Homo sapiens genes, matched automatically to the figure's text: CD27, CD33, TRAF2, TNIK, CD70, CTNNB1

Caption: Antibodies that target leukemic stem cells (LSCs) and blasts directly. CD25 is exclusively expressed on LSCs in subsets of acute myeloid leukemia (AML) patients, and CD25 expression on AML blasts is an adverse prognostic marker. In addition, CD25 is highly expressed on tumor-promoting CD4+FOXP3+regulatory T cells (Treg cells) (not depicted). Anti-CD25 monoclonal antibody (mAb) treatment may eliminate leukemic blasts, LSCs, and Treg cells, leading to enhanced host antileukemic adaptive immunity. The tumor necrosis factor superfamily members CD70 and CD27 are both expressed on AML blasts. Their interaction in an auto- and/or paracrine manner induces the Wnt pathway leading to a stem cell-like phenotype, symmetric cell division, and accumulation of blasts. Blocking the CD70/CD27 interaction induces asymmetric cell division and differentiation in AML blasts. The most well-studied antibody target in AML and myelodysplastic syndrome is CD33. Numerous unconjugated and conjugated anti-CD33 mAbs have been developed, such as gemtuzumab ozogamicin (GO). Anti-CD45 radioimmunoconjugates, such as BC8, are designed to kill CD45-expressing AML blasts and act as conditioning drugs to ablate endogenous hematopoietic and immune cells before allogeneic hematopoietic stem cell transplantation (aHSCT). They may help to reduce conditioning chemotherapy and total body irradiation doses, allowing elderly patients to undergo aHSCT. CD56 (neural cell adhesion molecule) is aberrantly expressed on AML blasts and other hematological neoplasms. High CD56 expression correlates with adverse prognosis in AML. Natural killer cells (NK cells), an important pillar in the combat against cancer, also express high levels of CD56 (not shown). IMGN779, an anti-CD56 antibody–drug conjugate (ADC), led to increased infections and infection-related deaths in a trial of small cell lung cancer and was discontinued by the manufacturer. CD123, the interleukin-3 receptor α chain, is expressed on LSCs in AML and chronic myeloid leukemia. Many anti-CD123 mAbs are currently under clinical development. Their mechanisms of action include direct toxicity (ADCs; SGN-CD123A, IMGN632) and enhanced antibody-dependent cell-mediated cytotoxicity (ADCC) via NK cells (CSL362/JNJ-56022473/talacotuzumab, KHK2823). CD157 is another target for NK cell-mediated ADCC.
